Ligand: Meperidine
Organism: Homo sapiens

Receptors in cell-cell communication lists:
CHRM1 (Muscarinic acetylcholine receptor M1): listed by MetaLinksDB; metabolite binding; score 800
GRIN1 (Glutamate receptor ionotropic, NMDA 1): listed by MetaLinksDB; metabolite inhibition; score 800
GRIN2A (Glutamate receptor ionotropic, NMDA 2A): listed by MetaLinksDB; metabolite inhibition; score 800
GRIN2C (Glutamate receptor ionotropic, NMDA 2C): listed by MetaLinksDB; metabolite inhibition; score 800
GRIN2D (Glutamate receptor ionotropic, NMDA 2D): listed by MetaLinksDB; metabolite inhibition; score 800
OPRD1 (Delta-type opioid receptor): listed by MetaLinksDB; metabolite binding; score 843
OPRK1 (Kappa-type opioid receptor): listed by MetaLinksDB; metabolite binding; score 943; metabolite activation
OPRM1 (Mu-type opioid receptor): listed by MetaLinksDB; metabolite binding; score 980; metabolite activation